Organism: Salmonella dublin (strain CT_02021853)

Member: Cytochrome c-552, gene nrfA (SeD_A4671), UniProt B5FRF3, EC 1.7.2.2
  6 Fe(III)-[cytochrome c] + NH4(+) + 2 H2O = 6 Fe(II)-[cytochrome c] + nitrite + 8 H(+) [RHEA:13089]
  Cofactors: Ca(2+), heme c
  Location: Periplasm
  Function: Catalyzes the reduction of nitrite to ammonia, consuming six electrons in the process.
  Evidence for the pathway: by sequence model

Pathway: nitrate reduction (assimilation) (nitrogen metabolism) in Salmonella dublin (strain CT_02021853).
